A mathematical model (Chordata)

Compartments: Compartment (size 1) BTO:0000140

Species
- Osteoclasts: symbol C; initial 13; BTO:0000968
- Osteoblasts: symbol B; initial 300; BTO:0001593
- BoneMass: symbol z; initial 100
- Tumour: initial 1; BTO:0002101

Rules and equations
- d(C)/dt = alpha1 * C^(g11 * (1 + r11 * Tumour / LT)) * B^(g21 * (1 + r21 * Tumour / LT)) - beta1 * C
- d(B)/dt = alpha2 * C^(g12 / (1 + r12 * Tumour / LT)) * B^(g22 - r22 * Tumour / LT) - (beta2 - V1) * B
- d(z)/dt = k2 * y2 - k1 * y1
- y1 = {C - C_bar if C > C_bar; otherwise 0}
- y2 = {B - B_bar if B > B_bar; otherwise 0}
- C_bar = (beta1 / alpha1)^((1 - g22 + r22) / gamma) * (beta2 / alpha2)^(g21 * (1 + r21) / gamma)
- B_bar = (beta1 / alpha1)^(g12 / (1 + r12) / gamma) * (beta2 / alpha2)^((1 - g11 * (1 + r11)) / gamma)
- gamma = g12 / (1 + r12) * g21 * (1 + r21) - (1 - g11 * (1 + r11)) * (1 - g22 + r22)
- d(Tumour)/dt = (gammaT - V2) * Tumour * ln(LT / Tumour)
- V1 = {v1 if time >= 600; otherwise 0}
- V2 = {v2 if time >= 600; otherwise 0}

Parameters
alpha1 = 3; beta1 = 0.2; alpha2 = 4; beta2 = 0.02; k1 = 0.0748; k2 = 0.0006395; g11 = 1.1; g21 = -0.5; g12 = 1; g22 = 0; gammaT = 0.005; LT = 100
r11 = 0.005; r21 = 0; r12 = 0; r22 = 0.2; v1 = 0.001; v2 = 0.008

This is Ayati2010_BoneRemodelingDynamics_WithTumour+DrugTreatment (BioModels BIOMD0000000403).

Organism: Chordata
Publication: PMID 20406449
Annotated as: DOID:9538, GO:0046850

This a model from the article:
A mathematical model of bone remodeling dynamics for normal bone cell populations and myeloma bone disease
Bruce P Ayati, Claire M Edwards, Glenn F Webb and John P Wikswo. Biology Direct2010 Apr 20;5(28). 20406449,
Abstract:
BACKGROUND:
Multiple myeloma is a hematologic malignancy associated with the development of a destructive osteolytic bone disease. RESULTS:
Mathematical models are developed for normal bone remodeling and for the dysregulated bone remodeling that occurs in myeloma bone disease. The models examine the critical signaling between osteoclasts (bone resorption) and osteoblasts (bone formation). The interactions of osteoclasts and osteoblasts are modeled as a system of differential equations for these cell populations, which exhibit stable oscillations in the normal case and unstable oscillations in the myeloma case. In the case of untreated myeloma, osteoclasts increase and osteoblasts decrease, with net bone loss as the tumor grows. The therapeutic effects of targeting both myeloma cells and cells of the bone marrow microenvironment on these dynamics are examined. CONCLUSIONS:
The current model accurately reflects myeloma bone disease and illustrates how treatment approaches may be investigated using such computational approaches.
Note:
The paper describes three models 1) Zero-dimensional Bone Model without Tumou r, 2) Zero-dimensional Bone Model with Tumour and 3) Zero-dimensional Bone Model with Tumour and Drug Treatment. This model corresponds to the Zero-dimensional Bo ne Model with Tumour and Drug Treatment.
Typos in the publication:
Equation (4): The first term should be (β1/α1)^(g12/Γ) and not (β2/α2)^(g12/Γ)
Equation (14): The first term should be (β1/α1)^(((g12/(1+r12))/Γ) and not (β2/α2)^(((g12/(1+r12))/Γ)
Equation (13): The first term should be (β1/α1)^((1-g22+r22)/Γ) and not (β1/α1)^((1-g22-r22)/Γ)
All these corrections has been implemented in the model, with the authors agreement.
Beyond these, there are several mismatches between the equation numbers that are mentioned in for each equation and the reference that has been made to these equations in the figure legend.